Type: protein
Organism: Homo sapiens

Targets:
- [this protein] up-regulates PAPOLA by binding. PMID 14749727
- [this protein] is a component of CPSF complex (complex). PMID 14749727

Regulator: FIP1L1
Identifier: Q6UN15
Protein name: Pre-mRNA 3'-end-processing factor FIP1